Compound: Methallenestril
KEGG compound C07621

[Properties]
* Formula: C18H22O3
* Exact mass: 286.1569
* Mol weight: 286.36

[Classification]
* Anatomical Therapeutic Chemical (ATC) classification > G GENITO URINARY SYSTEM AND SEX HORMONES > G03 SEX HORMONES AND MODULATORS OF THE GENITAL SYSTEM > G03C ESTROGENS > G03CB Synthetic estrogens, plain > G03CB03 Methallenestril
* Anatomical Therapeutic Chemical (ATC) classification > G GENITO URINARY SYSTEM AND SEX HORMONES > G03 SEX HORMONES AND MODULATORS OF THE GENITAL SYSTEM > G03C ESTROGENS > G03CC Estrogens, combinations with other drugs > G03CC03 Methallenestril

[Comment]
* ATC code: G03CB03 G03CC03

[Cross-references]
* CAS: 517-18-0
* PubChem: 9823
* ChEBI: 6808
* NIKKAJI: J6.573K
